Organism: Pseudarthrobacter chlorophenolicus (strain ATCC 700700 / DSM 12829 / CIP 107037 / JCM 12360 / KCTC 9906 / NCIMB 13794 / A6) (Arthrobacter chlorophenolicus)

Sub-pathway: heme O from protoheme
Step 1 of 1: Protoheme IX farnesyltransferase, gene ctaB (Achl_1839), UniProt B8H7N5, EC 2.5.1.141
  heme b + (2E,6E)-farnesyl diphosphate + H2O = Fe(II)-heme o + diphosphate [RHEA:28070]
  Location: Cell membrane; Multi-pass membrane protein
  Function: Converts heme B (protoheme IX) to heme O by substitution of the vinyl group on carbon 2 of heme B porphyrin ring with a hydroxyethyl farnesyl side group.
  Evidence for the pathway: by sequence model

Pathway: heme O biosynthesis (porphyrin-containing compound metabolism) in Pseudarthrobacter chlorophenolicus (strain ATCC 700700 / DSM 12829 / CIP 107037 / JCM 12360 / KCTC 9906 / NCIMB 13794 / A6) (Arthrobacter chlorophenolicus).
